Caption: Arachidonic acid (AA) metabolism. Brain tumour cells contain abnormally high concentrations of two dietary polyunsaturated fatty acids, AA and linoleic acid. AA is biosynthesised from dietary linoleic acid or is incorporated into membrane phospholipids directly from dietary AA. Activation of phospolipase A2 (PLA2) causes the release of free AA. Once AA is released from phospholipids, it is oxidised by one of three different groups of oxygenases into AA metabolites eicosanoids. The insertion of a single oxygen atom into AA by certain cytochrome P-450 enzymes produces epoxy-AA. Cyclooxygenases (COXs) introduce two molecules of oxygen into AA, and prostaglandins, thromboxanes, prostacyclin, and malondialdehyde are synthesised through a series of subsequent biochemical steps. COX-1 is a constitutively active enzyme present in most cell types, whereas COX-2 is almost undetectable in most unstimulated tissues. However, the expression and activity of COX-2 is inducible and regulated by a variety of ligands, including growth factors, Ras proteins, cytokines, and tumour promoters. Lipoxygenases (LOs) introduce one molecule of oxygen into AA to produce a series of isomeric hydroperoxy acids that are subsequently converted into leukotrienes and lipoxins. According to the positional specificity with respect to AA, mammalian lipoxygenases are categorised into three main groups, 5-LO, 12-LO, and 15-LO. 5-LO performs the first of two enzymatic reactions in the biosynthetic pathway for the leukotrienes. COX and 5-LO derived eicosanoids stimulate cell proliferation, survival, adhesion, and motility, in addition to angiogenesis, increased vascular permeability, and inflammation, thus playing important roles in tumour growth and promotion. They are also considered to be the main mediators of peritumorous brain oedema in patients with glioblastoma multiforme. Tumorigenesis associated cellular functions of eicosanoids can be inhibited by the suppression of PLA2 activity, by cyclooxygenase inhibitors such as non-steroidal anti-inflammatory drugs (NSAIDs) and COX-2 specific inhibitors, by 5-LO inhibitors such as boswellic acids, and possibly by the reduced dietary intake of ω-6 linoleic and arachidonic acid and increased intake of ω-3 polyunsaturated fatty acids.
Paper: The eicosanoid cascade: possible role in gliomas and meningiomas. N Nathoo, et al. J Clin Pathol. 2004 Jan;57(1):6-13. PMC1770171, F1
Pathway figure: Arachidonic acid (AA) metabolism
